(Gal)3(GlcNAc)2(S)2 (cpd21724) in ModelSEED biochemistry

KEGG G13032

Formed in:
- H2O + (Gal)3(GlcNAc)2(S)3 <=> Sulfate + (Gal)3(GlcNAc)2(S)2 (rxn39865)
Consumed in:
- H2O + (Gal)3(GlcNAc)2(S)2 <=> Galactose + (Gal)2(GlcNAc)2(S)2 (rxn31532)